WDR82: pathway-derived functional interactions
Reactome functional interaction network. Organism: Homo sapiens.

WDR82 is acted on by [expression control] JUND.
WDR82 is functionally linked, without direction, to [same complex, shared input] ASH2L, BOD1, BOD1L1, CXXC1, DPY30, HCFC1, RBBP5, SETD1A, SETD1B, WDR5.
WDR82 is functionally linked, without direction, to [same complex] NCBP1, NCBP2, SRRT, ZC3H4.
WDR82 is functionally linked, without direction, to [shared input] MTREX, RBM7, ZCCHC8.